Chorismate biosynthesis in Helicobacter pylori (strain J99 / ATCC 700824) (Campylobacter pylori J99)

Class: Metabolic intermediate biosynthesis

Sub-pathway: chorismate from D-erythrose 4-phosphate and phosphoenolpyruvate
Step 2 of 7: 3-dehydroquinate synthase, gene aroB (jhp_0268), UniProt Q9ZMF2, EC 4.2.3.4
  7-phospho-2-dehydro-3-deoxy-D-arabino-heptonate = 3-dehydroquinate + phosphate [RHEA:21968]
  Cofactors: NAD(+), Co(2+), Zn(2+)
  Location: Cytoplasm
  Function: Catalyzes the conversion of 3-deoxy-D-arabino-heptulosonate 7-phosphate (DAHP) to dehydroquinate (DHQ).
  Evidence for the pathway: by sequence model
Step 3 of 7: 3-dehydroquinate dehydratase, gene aroQ (jhp_0386), UniProt Q9ZM37, EC 4.2.1.10
  3-dehydroquinate = 3-dehydroshikimate + H2O [RHEA:21096]
Step 4 of 7: Shikimate dehydrogenase (NADP(+)), gene aroE (jhp_1170), UniProt Q9ZJX8, EC 1.1.1.25
  shikimate + NADP(+) = 3-dehydroshikimate + NADPH + H(+) [RHEA:17737]
  Function: Involved in the biosynthesis of the chorismate, which leads to the biosynthesis of aromatic amino acids. Catalyzes the reversible NADPH linked reduction of 3-dehydroshikimate (DHSA) to yield shikimate (SA).
  Evidence for the pathway: by sequence model
Step 5 of 7: Shikimate kinase, gene aroK (jhp_0145), UniProt Q9ZMS3, EC 2.7.1.71
  shikimate + ATP = 3-phosphoshikimate + ADP + H(+) [RHEA:13121]
  Cofactors: Mg(2+)
  Location: Cytoplasm
  Function: Catalyzes the specific phosphorylation of the 3-hydroxyl group of shikimic acid using ATP as a cosubstrate.
  Evidence for the pathway: by sequence model
Step 6 of 7: 3-phosphoshikimate 1-carboxyvinyltransferase, gene aroA (jhp_0980), UniProt Q9ZKF7, EC 2.5.1.19
  3-phosphoshikimate + phosphoenolpyruvate => 5-O-(1-carboxyvinyl)-3-phosphoshikimate + phosphate [RHEA:21256]
  Location: Cytoplasm
  Function: Catalyzes the transfer of the enolpyruvyl moiety of phosphoenolpyruvate (PEP) to the 5-hydroxyl of shikimate-3-phosphate (S3P) to produce enolpyruvyl shikimate-3-phosphate and inorganic phosphate.
  Evidence for the pathway: by sequence model
Step 7 of 7: Chorismate synthase, gene aroC (jhp_0608), UniProt Q9ZLH1, EC 4.2.3.5
  5-O-(1-carboxyvinyl)-3-phosphoshikimate = chorismate + phosphate [RHEA:21020]
  Cofactors: FMNH2
  Function: Catalyzes the anti-1,4-elimination of the C-3 phosphate and the C-6 proR hydrogen from 5-enolpyruvylshikimate-3-phosphate (EPSP) to yield chorismate, which is the branch point compound that serves as the starting substrate for the three terminal pathways of aromatic amino acid biosynthesis. This reaction introduces a second double bond into the aromatic ring system.
  Evidence for the pathway: by sequence model
